SNAI3 (snail family transcriptional repressor 3)
Homo sapiens, CollecTRI2

Regulator class: DNA-binding transcription factor
Content: signed links from curated resources and from text mining of abstracts (ExTRI2); counts in brackets are statements of an increase or a decrease

Activated targets (1):
- VIM (vimentin): ExTRI2; PMID 23906494

Repressed targets (2):
- CDH1 (cadherin 1): ExTRI2 (0 up, 3 down); PMID 18698484, 23906494
- MYOD1 (myogenic differentiation 1): ExTRI2; PMID 10606664

Targets with no sign in the literature, given a positive sign by the database's default rules (6):
- PEG10 (paternally expressed 10): ExTRI2; PMID 32826862
- ABCG2 (ATP binding cassette subfamily G member 2 (JR blood group)): ExTRI2; PMID 34876945
- EZR (ezrin): ExTRI2; PMID 35740931
- RDX (radixin): ExTRI2; PMID 35740931
- ABCC2 (ATP binding cassette subfamily C member 2): ExTRI2; PMID 34876945
- LPL (lipoprotein lipase): ExTRI2; PMID 34311079
